MNXR201252: reaction in the MetaNetX namespace

Reaction: 2-oxododecanoate (MNXM24874) + H2O2 (MNXM732620) = 2-hydroxydodecanoate (MNXM35173) + O2 (MNXM735438)
Mass and charge balanced.

The same reaction in each source database:
- Rhea 69376: 2-hydroxydodecanoate + O2 = 2-oxododecanoate + H2O2
